MNXR200740: ABC-type homopolymeric O-antigen exporter

Reaction: Helicobacter pylori O-antigen [side 1] + H(+) [side 2] + ADP [side 2] + phosphate [side 2] = Helicobacter pylori O-antigen [side 2] + ATP [side 2] + H2O [side 2]
Mass and charge balanced. Transport between compartments.
EC numbers: 7.5.2.14 (ABC-type homopolymeric O-antigen exporter)

The same reaction in each source database:
- MetaCyc TRANS-RXN2DNV-128: ATP [inside] + Helicobacter pylori O-antigen [inside] + H2O [inside] => ADP [inside] + Helicobacter pylori O-antigen [outside] + phosphate [inside] + H+ [inside]
